Pathway: ADP-L-glycero-beta-D-manno-heptose biosynthesis
Organism: Chromohalobacter israelensis (strain ATCC BAA-138 / DSM 3043 / CIP 106854 / NCIMB 13768 / 1H11) (Chromohalobacter salexigens)

Class: Nucleotide-sugar biosynthesis

Sub-pathway: ADP-L-glycero-beta-D-manno-heptose from D-glycero-beta-D-manno-heptose 7-phosphate
Step 1 of 4: Bifunctional protein HldE, gene hldE (Csal_0017), UniProt Q1R1M6, EC 2.7.1.167, 2.7.7.70
  D-glycero-beta-D-manno-heptose 7-phosphate + ATP = D-glycero-beta-D-manno-heptose 1,7-bisphosphate + ADP + H(+) [RHEA:27473]
  D-glycero-beta-D-manno-heptose 1-phosphate + ATP + H(+) = ADP-D-glycero-beta-D-manno-heptose + diphosphate [RHEA:27465]
  Function: Catalyzes the phosphorylation of D-glycero-D-manno-heptose 7-phosphate at the C-1 position to selectively form D-glycero-beta-D-manno-heptose-1,7-bisphosphate.
  Function: Catalyzes the ADP transfer from ATP to D-glycero-beta-D-manno-heptose 1-phosphate, yielding ADP-D-glycero-beta-D-manno-heptose.
  Evidence for the pathway: by sequence model
Step 3 of 4: Bifunctional protein HldE, gene hldE (Csal_0017), UniProt Q1R1M6, EC 2.7.1.167, 2.7.7.70
  D-glycero-beta-D-manno-heptose 7-phosphate + ATP = D-glycero-beta-D-manno-heptose 1,7-bisphosphate + ADP + H(+) [RHEA:27473]
  D-glycero-beta-D-manno-heptose 1-phosphate + ATP + H(+) = ADP-D-glycero-beta-D-manno-heptose + diphosphate [RHEA:27465]
  Function: Catalyzes the phosphorylation of D-glycero-D-manno-heptose 7-phosphate at the C-1 position to selectively form D-glycero-beta-D-manno-heptose-1,7-bisphosphate.
  Function: Catalyzes the ADP transfer from ATP to D-glycero-beta-D-manno-heptose 1-phosphate, yielding ADP-D-glycero-beta-D-manno-heptose.
  Evidence for the pathway: by sequence model
Step 4 of 4: ADP-L-glycero-D-manno-heptose-6-epimerase, gene hldD (Csal_0008), UniProt Q1R1N5, EC 5.1.3.20
  ADP-D-glycero-beta-D-manno-heptose = ADP-L-glycero-beta-D-manno-heptose [RHEA:17577]
  Cofactors: NADP(+)
  Evidence for the pathway: by sequence model
